Organism: Methylorubrum populi (strain ATCC BAA-705 / NCIMB 13946 / BJ001) (Methylobacterium populi)

Sub-pathway: LL-2,6-diaminopimelate from (S)-tetrahydrodipicolinate (succinylase route)
Step 1 of 3: 2,3,4,5-tetrahydropyridine-2,6-dicarboxylate N-succinyltransferase, gene dapD (Mpop_1665), UniProt B1ZGG8, EC 2.3.1.117
  (S)-2,3,4,5-tetrahydrodipicolinate + succinyl-CoA + H2O = (S)-2-succinylamino-6-oxoheptanedioate + CoA [RHEA:17325]
  Location: Cytoplasm
  Evidence for the pathway: by sequence model
Step 3 of 3: Succinyl-diaminopimelate desuccinylase, gene dapE (Mpop_1601), UniProt B1ZGA7, EC 3.5.1.18
  N-succinyl-(2S,6S)-2,6-diaminopimelate + H2O = (2S,6S)-2,6-diaminopimelate + succinate [RHEA:22608]
  Cofactors: Zn(2+), Co(2+)
  Function: Catalyzes the hydrolysis of N-succinyl-L,L-diaminopimelic acid (SDAP), forming succinate and LL-2,6-diaminopimelate (DAP), an intermediate involved in the bacterial biosynthesis of lysine and meso-diaminopimelic acid, an essential component of bacterial cell walls.
  Evidence for the pathway: by sequence model

Sub-pathway: DL-2,6-diaminopimelate from LL-2,6-diaminopimelate
Step 1 of 1: Diaminopimelate epimerase, gene dapF (Mpop_2842), UniProt B1ZDT1, EC 5.1.1.7
  (2S,6S)-2,6-diaminopimelate = meso-2,6-diaminopimelate [RHEA:15393]
  Location: Cytoplasm
  Function: Catalyzes the stereoinversion of LL-2,6-diaminopimelate (L,L-DAP) to meso-diaminopimelate (meso-DAP), a precursor of L-lysine and an essential component of the bacterial peptidoglycan.
  Evidence for the pathway: by sequence model

Pathway: L-lysine biosynthesis via DAP pathway (amino-acid biosynthesis) in Methylorubrum populi (strain ATCC BAA-705 / NCIMB 13946 / BJ001) (Methylobacterium populi).
